27-O-Demethylrifamycin SV
KEGG compound C14727

Properties:
- Formula: C36H45NO12
- Exact mass: 683.2942
- Mol weight: 683.74

Reactions:
- Acetyl-CoA + 27-O-Demethyl-25-O-desacetylrifamycin SV <=> CoA + 27-O-Demethylrifamycin SV (R06997)
- S-Adenosyl-L-methionine + 27-O-Demethylrifamycin SV <=> S-Adenosyl-L-homocysteine + Rifamycin (R06998, EC 2.1.1.315)

Pathways:
- Biosynthesis of ansamycins (map01051)
- Biosynthesis of secondary metabolites (map01110)

Classification:
- Lipids > PK  Polyketides > PK05 Ansamycins and related polyketides

Cross-references:
- PubChem: 17395726
- ChEBI: 34311
- J-GLOBAL: J1.892.199E
